a (3R)-3-hydroxy-13-methyltetradecanoyl-[acp] (cpd48467) in ModelSEED biochemistry

formula C29H54N3O10PR2S, charge 0; SMILES *[NH2+][C@@H](COP(=O)([O-])OCC(C)(C)[C@@H](O)C(=O)NCCC(=O)NCCSC(=O)C[C@H](O)CCCCCCCCCC(C)C)C(*)=O

Synonyms: a (3R)-3-hydroxy-13-methyltetradecanoyl-[acyl-carrier protein]

MetaCyc 3-Hydroxy-13-Methyltetradecanoyl-ACPs

Consumed in:
- NADP + a (3R)-3-hydroxy-13-methyltetradecanoyl-[acp] <=> NADPH + H+ + a 13-methyl-3-oxotetradecanoyl-[acp] (rxn57785)
- a (3R)-3-hydroxy-13-methyltetradecanoyl-[acp] <=> H2O + a (2E)-13-methyltetradec-2-enoyl-[acp] (rxn58071)